Ifih1 (MGI:MGI:1918836)
Organism: Mus musculus
Type: Gene Ontology causal activity model

Annotated activities:
- Ifih1 acts causally upstream of or within antiviral innate immune response [mutant phenotype: PMID 28031478]
- Ifih1 acts causally upstream of or within interferon-beta production [mutant phenotype: PMID 28031478]
- Ifih1 acts causally upstream of or within type I interferon-mediated signaling pathway [mutant phenotype: PMID 28031478]
- Ifih1 acts causally upstream of or within protein complex oligomerization [direct assay: PMID 28031478]
- Ifih1 has protein binding [physical interaction: PMID 21791617]
- Ifih1 has protein domain specific binding; input Trim65 [sequence orthology: PMID 28031478]
Other statements:
- Ifih1 (located in cytoplasm) [direct assay: PMID 28031478]